Glucose-6-phosphate Dehydrogenase Deficiency (SMP0000518, PW000494)

Organism: Homo sapiens
Category: Metabolite Pathway / Disease

Description
Glucose-6-phosphate dehydrogenase deficiency, also called G6PDD, is a very common inherited inborn error of metabolism (IEM) that is characterized by a defect in the glucose-6-phosphate dehydrogenase gene. Glucose-6-phosphate dehydrogenase (G6PD) is an enzyme in the pentose phosphate pathway. G6PD converts glucose-6-phosphate into 6-phosphoglucono-delta-lactone. This reaction supplies reducing energy to cells by maintaining high levels of NADPH inside cells, especially red blood cells. NADPH helps maintain the supply of reduced glutathione that is used to eliminate free radicals that cause oxidative damage in red blood cells. G6PDD is an X-linked genetic disorder that primarily affects males and predisposes affected individuals to red blood cell breakdown, which is called hemolysis. About 400 million people (1 in 20) have G6PDD globally and it is particularly common in certain parts of Africa, Asia, the Mediterranean, and the Middle East. Carriers of the G6PDD allele may be partially protected against malaria, which explains the higher incidence of this genetic defect in people coming from countries that have or historically had malaria. While the vast majority of affected individuals are male, females can be clinically affected due to unfavourable lyonization, where random inactivation of an X-chromosome in certain cells creates a population of G6PD-deficient red blood cells coexisting with unaffected red blood cells. As noted above, G6PDD mainly affects the redox capacity of red blood cells, which carry oxygen from the lungs to tissues throughout the body. The most common medical problem associated with G6PDD is hemolytic anemia, which occurs when red blood cells are destroyed faster than the body can replace them. This type of anemia leads to paleness, yellowing of the skin and whites of the eyes (jaundice), dark urine, shortness of breath, fatigue, and a rapid heart rate. In individuals with G6PDD, hemolytic anemia is most often triggered by bacterial or viral infections or by certain drugs (such as some antibiotics, aspirin, quinine and other antimalarials derived from quinine). Hemolytic anemia can also occur after inhaling fava plant pollen or consuming fava beans (a reaction called favism). In newborns, G6PDD is also a significant cause of mild to severe jaundice. Many people with G6PDD, however, are asymptomatic.

Reactions and transport
1. β-D-Glucose 6-phosphate + NADP => Gluconolactone + NADPH; catalysed by Glucose-6-phosphate 1-dehydrogenase (G6PD); EC 1.1.1.49; in Cytosol
2. Gluconolactone + Water => 6-Phosphogluconic acid; catalysed by 6-phosphogluconolactonase (PGLS); EC 3.1.1.31; in Cytosol
3. 6-Phosphogluconic acid + NADP => D-Ribulose 5-phosphate + Carbon dioxide + NADPH; catalysed by 6-phosphogluconate dehydrogenase, decarboxylating (PGD); EC 1.1.1.44; in Cytosol
4. D-Ribulose 5-phosphate => Xylulose 5-phosphate; catalysed by Ribulose-phosphate 3-epimerase (RPE); EC 5.1.3.1; in Cytosol
5. Xylulose 5-phosphate + D-Erythrose 4-phosphate <=> D-Glyceraldehyde 3-phosphate + Fructose 6-phosphate; catalysed by Transketolase (TKT); EC 2.2.1.1; in Cytosol
6. D-Glyceraldehyde 3-phosphate + Acetaldehyde <=> Deoxyribose 5-phosphate; catalysed by Putative deoxyribose-phosphate aldolase (DERA); EC 4.1.2.4; in Cytosol
7. Fructose 6-phosphate <=> Glucose 6-phosphate; catalysed by Glucose-6-phosphate isomerase (GPI); EC 5.3.1.9; in Cytosol
8. D-Erythrose 4-phosphate + Fructose 6-phosphate <=> D-Sedoheptulose 7-phosphate + D-Glyceraldehyde 3-phosphate; catalysed by Transaldolase (TALDO1); EC 2.2.1.2; in Cytosol
9. D-Sedoheptulose 7-phosphate + D-Glyceraldehyde 3-phosphate <=> Xylulose 5-phosphate + D-Ribose 5-phosphate; catalysed by Transketolase (TKT); EC 2.2.1.1; in Cytosol
10. Adenosine triphosphate + D-Ribose 5-phosphate <=> Adenosine monophosphate + Phosphoribosyl pyrophosphate; catalysed by Ribose-phosphate pyrophosphokinase 3 (PRPS1L1); EC 2.7.6.1; in Cytosol
11. Adenosine triphosphate + Fructose 6-phosphate => Adenosine diphosphate + Fructose 1,6-bisphosphate; catalysed by 6-phosphofructokinase, liver type (PFKL); EC 2.7.1.11; in Cytosol
12. Fructose 1,6-bisphosphate + Water => Phosphate + Fructose 6-phosphate; catalysed by Fructose-1,6-bisphosphatase 1 (FBP1); EC 3.1.3.11; in Cytosol
13. Fructose 1,6-bisphosphate <=> Dihydroxyacetone phosphate + D-Glyceraldehyde 3-phosphate; catalysed by Fructose-bisphosphate aldolase A (ALDOA); EC 4.1.2.13; in Cytosol
14. D-Ribulose 5-phosphate <=> D-Ribose 5-phosphate; catalysed by Ribose-5-phosphate isomerase (RPIA); EC 5.3.1.6; in Cytosol
15. Deoxyribose 1-phosphate + Adenosine triphosphate <=> Deoxyribose 5-phosphate + Adenosine diphosphate; catalysed by Ribokinase (RBKS); EC 2.7.1.15; in Cytosol
16. β-D-Glucose 6-phosphate <=> Glucose 6-phosphate; catalysed by Glucose-6-phosphate isomerase (GPI); EC 5.3.1.9; in Cytosol
17. Adenosine triphosphate + D-Ribose => Adenosine diphosphate + D-Ribose 5-phosphate; catalysed by Ribokinase (RBKS); EC 2.7.1.15; in Cytosol
18. Ribose 1-phosphate <=> D-Ribose 5-phosphate; catalysed by Phosphoglucomutase-1 (PGM1); EC 5.4.2.2; in Cytosol

Linked pathways
Histidine Metabolism (SMP0000044) via Phosphoribosyl pyrophosphate; Glycolysis (SMP0000040) via D-Glyceraldehyde 3-phosphate, Fructose 6-phosphate; Pyrimidine Metabolism (SMP0000046) via Phosphoribosyl pyrophosphate; Purine Metabolism (SMP0000050) via Phosphoribosyl pyrophosphate; Phenylalanine and Tyrosine Metabolism (SMP0000008) via D-Erythrose 4-phosphate; Vitamin B6 Metabolism (SMP0000017) via D-Erythrose 4-phosphate

Proteins
6-phosphogluconolactonase (PGLS, O95336); Glucose-6-phosphate 1-dehydrogenase (G6PD, P11413); Transaldolase (TALDO1, P37837); Fructose-1,6-bisphosphatase 1 (FBP1, P09467); Transketolase (TKT, P29401); Glucose-6-phosphate isomerase (GPI, P06744); Putative deoxyribose-phosphate aldolase (DERA, Q9Y315); Ribose-phosphate pyrophosphokinase 3 (PRPS1L1, P21108); 6-phosphofructokinase, liver type (PFKL, P17858); 6-phosphogluconate dehydrogenase, decarboxylating (PGD, P52209); Fructose-bisphosphate aldolase A (ALDOA, P04075); Ribose-5-phosphate isomerase (RPIA, P49247); Ribokinase (RBKS, Q9H477); Ribulose-phosphate 3-epimerase (RPE, Q96AT9); Phosphoglucomutase-1 (PGM1, P36871)

Metabolites
6-Phosphogluconic acid; Acetaldehyde; Adenosine diphosphate; Adenosine monophosphate; Adenosine triphosphate; Carbon dioxide; D-Erythrose 4-phosphate; D-Glyceraldehyde 3-phosphate; D-Ribose; D-Ribose 5-phosphate; D-Ribulose 5-phosphate; D-Sedoheptulose 7-phosphate; Deoxyribose 1-phosphate; Deoxyribose 5-phosphate; Dihydroxyacetone phosphate; Fructose 1,6-bisphosphate; Fructose 6-phosphate; Gluconolactone; Glucose 6-phosphate; NADP; NADPH; Phosphate; Phosphoribosyl pyrophosphate; Ribose 1-phosphate; Water; Xylulose 5-phosphate; β-D-Glucose 6-phosphate

References
PMID 27040960, PMID 5338874, PMID 24101478, PMID 25037503, PMID 3515319, PMID 2428611, PMID 2836867, PMID 10518023, PMID 15489334, PMID 19413330, PMID 7758956